HIVEP1 (HIVEP zinc finger 1)
Homo sapiens, CollecTRI2

Regulator class: DNA-binding transcription factor
Content: signed links from curated resources and from text mining of abstracts (ExTRI2); counts in brackets are statements of an increase or a decrease

Activated targets (2):
- CCND1 (cyclin D1): NTNU Curated; PMID 15805119
- IFNB1 (interferon beta 1): ExTRI2; PMID 2106471, 7650680

Repressed targets (4):
- SOX9 (SRY-box transcription factor 9): GEREDB; PMID 15456958
- COL2A1 (collagen type II alpha 1 chain): ExTRI2, GEREDB (0 up, 2 down); PMID 15778499, 15456958, 14764936
- MYC (MYC proto-oncogene, bHLH transcription factor): NTNU Curated; PMID 23421821
- PTGS2 (prostaglandin-endoperoxide synthase 2): NTNU Curated; PMID 19846662, 23421821

Targets with no sign in the literature, given a positive sign by the database's default rules (2):
- IRF1 (interferon regulatory factor 1): ExTRI2; PMID 11818340
- TP53 (tumor protein p53): ExTRI2; PMID 11818340
